protein S100-A9
KEGG ortholog K21128
Symbol: S100A9

Pathways:
* Cornified envelope formation (map04382)
* IL-17 signaling pathway (map04657)

Genes in model organisms:
* Homo sapiens (human): S100A9
* Mus musculus (house mouse): 139355244, S100a9
* Rattus norvegicus (rat): S100a9

Cross-references:
* TC: 8.A.81.1

References:
* Odink K et al. Two calcium-binding proteins in infiltrate macrophages of rheumatoid arthritis. Nature 330:80-2 (1987) PMID:3313057
